Relations of Homo sapiens REXO4 in Comparative Toxicogenomics Database, through Pathway Commons
Gene-to-gene relations here were derived automatically, often by joining two papers through a shared chemical. They need not mean that one gene acts on the other.

REXO4 has its state changed by OGA.
REXO4 is affected by FR900359 [PMID 37730182]; N(alpha)-methyl-L-tryptophan [PMID 31054353]; acrolein [PMID 32699268]; all-trans-retinoic acid [PMID 33167477]; alpha-pinene [PMID 32699268]; aristolochic acid A [PMID 33212167]; butan-1-ol [PMID 29432896]; cadmium atom [PMID 35301059]; cadmium dichloride [PMID 26472689]; caffeine [PMID 35688186]; cisplatin [PMID 21858171]; coumarin [PMID 35688186]; cytarabine [PMID 21198554]; enzyme inhibitor [PMID 23301498]; fonofos [PMID 22847954]; ozone [PMID 32699268]; parathion [PMID 22847954]; perfluorononanoic acid [PMID 32588087]; piroxicam [PMID 21858171]; ribonucleotide; sunitinib [PMID 31533062]; terbufos [PMID 22847954]; volatile organic compound [PMID 32699268].